Pathway figure: Effect of the PI3K/AKT signaling pathway on gynecological tumors
Paper: Research progress on the PI3K/AKT signaling pathway in gynecological cancer. Xiang Shi, et al. Mol Med Rep. 2019 Jun;19(6):4529-4535. PMC6522820, F2
Automatic matches of the figure's words to Homo sapiens gene names (unchecked): PDK1, PTEN, TSC2

Caption: Effect of the PI3K/AKT signaling pathway on gynecological tumors. By inactivating PTEN, LKB1 and other regulatory factors, the phosphorylation levels of associated molecules in the PI3K/AKT pathway are altered, and the activity of downstream mTOR is further changed, thereby triggering the occurrence of gynecological cancer. PI3K, phosphatidylinositol 3-kinase; AKT, protein kinase B; RTK, receptor tyrosine kinase; PtdIns, phosphatidylinositol; PDK1, 3-phosphoinositol-dependent protein kinase-1; PH, plekstrin homology; PTEN, phosphatase and tensin homolog; LKB1, serine/threonine kinase 11; TSC2, TSC complex subunit 2; mTOR, mechanistic target of rapamycin kinase; mTORC, mTOR complex 2.
